4-oxoretinaldehyde
Homo sapiens, Comparative Toxicogenomics Database, MeSH C099660

Interactions in context:
- AKR1B1 protein results in increased reduction of 4-oxoretinaldehyde (PMID 19014918)
- AKR1B10 protein results in increased reduction of 4-oxoretinaldehyde (PMID 19014918)
